1,4-beta-D-glucan glucohydrolase
KEGG reaction R05141

Equation:
Celloheptaose + H2O <=> Cellohexaose + D-Glucose

Compounds:
H2O (C00001, H2O)
D-Glucose (C00031, C6H12O6)
Celloheptaose (C06216, C42H72O36)
Cellohexaose (C06217, C36H62O31)

Substrate-product pairs:
D-Glucose / Celloheptaose (RC00049)
Celloheptaose / Cellohexaose (RC00049)

Enzymes:
glucan 1,4-beta-glucosidase (EC 3.2.1.74)

Comment:
Same as: R06108
